A drug

Properties:
- Formula: C20H14O4
- Exact mass: 318.0892
- Mol weight: 318.32

Efficacy:
- Laxative

Class:
- Gastrointestinal agent
- DG01770  Laxative

Name of this drug: Phenolphthalein (INN)
KEGG drug D05456
Also called: Modane (TN)

Classification:
- Anatomical Therapeutic Chemical (ATC) classification > A ALIMENTARY TRACT AND METABOLISM > A06 DRUGS FOR CONSTIPATION > A06A DRUGS FOR CONSTIPATION > A06AB Contact laxatives > A06AB04 Phenolphthalein
- Drug groups > Gastrointestinal agent > DG01770  Laxative > DG00070  Phenolphthalein

Comment:
- Component of Agoral (TN)
- Same as: C14286
- ATC code: A06AB04
- Chemical structure group: DG00070

Cross-references:
- CAS: 77-09-8
- PubChem: 47207125
- PDB-CCD: FGT[PDBj]
- LigandBox: D05456
- NIKKAJI: J4.502K
